# Sphingosine N-acyltransferase LAG1 (LAG1, YHL003C, UniProt P38703); also called Longevity assurance factor 1, Longevity assurance gene 1 protein, Longevity assurance protein 1

Organism: Saccharomyces cerevisiae S288C
EC: 2.3.1.297
Location: Endoplasmic reticulum membrane; Multi-pass membrane protein
General function: Involved in protein binding
Specific function: Component of the ceramide synthase complex required for C26-CoA-dependent ceramide synthesis. Redundant with LAC1. Facilitates ER-to-Golgi transport of GPI-anchored proteins. Involved in the aging process. Deletion of LAG1 results in a pronounced increase (approximately 50%) in mean and in maximum life span

## Pathways
Sphingolipid metabolism (PW002479); Sphingolipid metabolism (ec00600)

## Reactions
Succinyl-CoA + Sphinganine => Dihydroceramide + Coenzyme A
Sphinganine + Tetracosanoyl-CoA => N-tetracosanoylsphinganine + hydron + Coenzyme A
Sphinganine + hexacosanoyl-CoA => N-hexacosanylsphinganine + hydron + Coenzyme A
Phytosphingosine + Tetracosanoyl-CoA => N-Tetracosanoylphytosphingosine + hydron + Coenzyme A
Phytosphingosine + hexacosanoyl-CoA => N-Hexacosanoylphytosphingosine + hydron + Coenzyme A

## Metabolites
Coenzyme A; Sphingosine; Phytosphingosine; Sphinganine; Succinyl-CoA; hexacosanoyl-CoA; N-tetracosanoylsphinganine; N-hexacosanylsphinganine; hydron; Tetracosanoyl-CoA; N-Tetracosanoylphytosphingosine; N-Hexacosanoylphytosphingosine; Dihydroceramide

## Gene Ontology
Component: cell part; membrane part; intrinsic to membrane; integral to membrane

## References
PMID 8195187, PMID 8091229, PMID 17322287, PMID 10198056, PMID 11387200, PMID 11694577, PMID 12151215, PMID 14562095, PMID 15302821, PMID 15236759, PMID 15692566, PMID 16756512, PMID 16847258, PMID 17563356, PMID 18407956